H4 (H4 histones)
Signalling relations curated in SPIKE. Organism: Homo sapiens.
Histones are basic nuclear proteins that are responsible for the nucleosome structure of the chromosomal fiber in eukaryotes. This structure consists of approximately 146 bp of DNA wrapped around a nucleosome, an octamer composed of pairs of each of the four core histones (H2A, H2B, H3, and H4). 

- Family with members: H4C16, H4C6, H4C1, H4C2, H4C3, H4C4, H4C5, H4C8, H4C9, H4C11, H4C12, H4C13, H4C14, H4C15
- Member of: Histone-Core (complex)
- Upstream: KAT8 activates (+) H4 by acetylation, acting on H4C15 [Gupta 2005, PMID 15923642] [Berndsen 2008, PMID 19056256] [Taipale 2005, PMID 16024812] [Sharma 2010, PMID 20479123]
- Upstream: KAT7 activates (+) H4 by acetylation, acting on H4C15 [Allis 2007, PMID 18022353]
- Upstream: NCOA1 activates (+) H4 by acetylation, acting on H4C15 [Allis 2007, PMID 18022353]
- Upstream: NCOA3 activates (+) H4 by acetylation, acting on H4C15 [Allis 2007, PMID 18022353]
- Upstream: NCOA2 activates (+) H4 by acetylation, acting on H4C15 [Allis 2007, PMID 18022353]
- Upstream: KMT5B inhibits (-) H4 by methylation, acting on H4C15 [Fraga 2005, PMID 15765097] [Allis 2007, PMID 18022353]
- Upstream: KMT5A inhibits (-) H4 by methylation, acting on H4C15 [Allis 2007, PMID 18022353]
- Upstream: DTX3L activates (+) H4 by ubiquitination, acting on H4C15 [Yan 2009, PMID 19818714]
- Upstream: PRMT5 inhibits (-) H4 by methylation, acting on H4C15 [Zhao 2009, PMID 19234465]
- Upstream: HDAC2 inhibits (-) H4 by deacetylation, acting on H4C15 [Wyrick 2009, PMID 18675384]
- Upstream: DDB1-2-CUL4A activates (+) H4 by ubiquitination, acting on H4C15 [Wang 2006, PMID 16678110]
- Upstream: KAT5 activates (+) H4 by acetylation, acting on H4C15 [Kimura 1998, PMID 10096020]
- Upstream: KMT5A activates (+) H4 by methylation, acting on H4C15 [Jrgensen 2007, PMID 18166648]
- Upstream: EP300 activates (+) H4 by acetylation, acting on H4C15 [Boumah 2009, PMID 19423655]
- Upstream: HINFP activates (+) H4 by transcription regulation, acting on H4C15 [Medina 2007, PMID 17974976]
- Upstream: KAT2B activates (+) H4 by acetylation, acting on H4C15 [Schiltz 1999, PMID 9880483]
- Upstream: NuA4 activates (+) H4 by acetylation, acting on H4C15 [Squatrito 2006, PMID 16904321] [Doyon 2004, PMID 14966270]
- Upstream: KMT5B activates (+) H4 by methylation, acting on H4C15 [Huertas 2009, PMID 19218832]
- Upstream: CK2 inhibits (-) H4 by phosphorylation, acting on H4C15 [Cheung 2005, PMID 15823538]
- Upstream: KMT5C activates (+) H4 by methylation, acting on H4C15 [Huertas 2009, PMID 19218832]
- Upstream: ASF1A activates (+) H4 by physical interaction, acting on H4C15 [Tyler 2002, PMID 11985607]
- Upstream: ASF1B activates (+) H4 by physical interaction, acting on H4C15 [Tyler 2002, PMID 11985607]
- Upstream: PARP1 activates (+) H4, acting on H4C15 [Althaus 1992, PMID 1429884]
- Upstream: HDAC3 inhibits (-) H4 by dephosphorylation, acting on H4C15 [Karagianni 2007, PMID 17694085]
- Upstream: PADI4 inhibits (-) H4 by dephosphorylation, acting on H4C15 [Wang 2004, PMID 15345777]
- Upstream: ING4-MYST2 activates (+) H4 by acetylation [Doyon 2006, PMID 16387653]
- Downstream: H4 activates (+) TP53BP1 by physical interaction [Yang 2008, PMID 18296440] [Huertas 2009, PMID 19218832]
- Interacts with: SETDB1 (CHIP) [PMID 11959841]